azelaic acid
Mus musculus, Comparative Toxicogenomics Database, MeSH C010038

Azelaic acid results in decreased expression of protein:
- Dct, Mitf, Tyr, Tyrp1 (PMID 20804622)
- Igfbp3 (PMID 19880116)

Azelaic acid results in decreased expression of mRNA:
- Cd68 (PMID 19880116)

Azelaic acid results in increased activity of protein:
- Or55b4 (PMID 15598656)

Interactions in context:
- [Taurine co-treated with azelaic acid] results in decreased expression of DCT protein (PMID 20804622)
- [Taurine co-treated with azelaic acid] results in increased phosphorylation of and results in increased activity of MAPK1 protein (PMID 20804622)
- [Taurine co-treated with azelaic acid] results in increased phosphorylation of and results in increased activity of MAPK3 protein (PMID 20804622)
- [Taurine co-treated with azelaic acid] results in decreased expression of MITF protein (PMID 20804622)
- [azelaic acid results in increased activity of OR55B4 protein] which results in increased abundance of Cyclic AMP (PMID 15598656)
- octanoic acid promotes the reaction [azelaic acid results in increased activity of OR55B4 protein] (PMID 15598656)
- octanoic acid promotes the reaction [[azelaic acid results in increased activity of OR55B4 protein] which results in increased abundance of Cyclic AMP] (PMID 15598656)
- [Taurine co-treated with azelaic acid] results in decreased activity of TYR protein (PMID 20804622)
- [Taurine co-treated with azelaic acid] results in decreased expression of TYR protein (PMID 20804622)
- [Taurine co-treated with azelaic acid] results in decreased expression of TYRP1 protein (PMID 20804622)

Effects on cell and tissue processes:
- [2-chloroethyl ethyl sulfide affects metabolic process] which results in increased abundance of azelaic acid, in Plasma (PMID 34534560)
- azelaic acid affects ornithine decarboxylase inhibitor activity, in Cell Line, Tumor (PMID 2719637)
- [azelaic acid results in increased activity of OR55B4 protein] which results in increased positive regulation of calcium ion import across plasma membrane, in HeLa Cells (PMID 15598656)
